bazedoxifene
Mus musculus, Comparative Toxicogenomics Database, MeSH C447119

Bazedoxifene results in increased expression of mRNA:
- Areg (PMID 19022889)

Bazedoxifene affects the activity of protein:
- Casp3 (PMID 28859903)

Interactions in context:
- bazedoxifene inhibits the reaction [Estrogens, Conjugated (USP) results in increased expression of AREG mRNA] (PMID 19022889)
- bazedoxifene promotes the reaction [Oxygen deficiency results in increased activity of CASP3 protein] (PMID 28859903)
- bazedoxifene inhibits the reaction [lipopolysaccharide, E. coli O26-B6 results in increased expression of CXCL10 mRNA] (PMID 19533603)
- bazedoxifene inhibits the reaction [lipopolysaccharide, E. coli O26-B6 results in increased expression of CXCL10 protein] (PMID 19533603)
- Fulvestrant inhibits the reaction [bazedoxifene inhibits the reaction [lipopolysaccharide, E. coli O26-B6 results in increased expression of CXCL10 mRNA]] (PMID 19533603)
- bazedoxifene affects the reaction [Oxygen deficiency affects the expression of CYP19A1 mRNA] (PMID 28859903)
- [Progesterone co-treated with bazedoxifene] results in increased expression of DEFB1 mRNA (PMID 18367319)
- bazedoxifene affects the reaction [Oxygen deficiency affects the expression of ESR1 protein] (PMID 28859903)
- bazedoxifene affects the reaction [Oxygen deficiency affects the expression of ESR1 protein alternative form] (PMID 28859903)
- bazedoxifene inhibits the reaction [Estradiol results in increased expression of IDO1 mRNA] (PMID 18367319)
- bazedoxifene inhibits the reaction [lipopolysaccharide, E. coli O26-B6 results in increased expression of IL6 mRNA] (PMID 19533603)
- bazedoxifene inhibits the reaction [lipopolysaccharide, E. coli O26-B6 results in increased expression of IL6 protein] (PMID 19533603)
- Fulvestrant inhibits the reaction [bazedoxifene inhibits the reaction [lipopolysaccharide, E. coli O26-B6 results in increased expression of IL6 mRNA]] (PMID 19533603)
- bazedoxifene inhibits the reaction [Estradiol results in increased expression of P2RY14 mRNA] (PMID 18367319)
- bazedoxifene affects the reaction [Oxygen deficiency affects the expression of PPARG protein] (PMID 28859903)
- bazedoxifene inhibits the reaction [lipopolysaccharide, E. coli O26-B6 affects the localization of RELA protein] (PMID 19533603)
- bazedoxifene inhibits the reaction [lipopolysaccharide, E. coli O26-B6 results in increased activity of RELA protein] (PMID 19533603)
- [Progesterone co-treated with bazedoxifene] results in increased expression of SPINK1 mRNA (PMID 18367319)

Effects on cell and tissue processes:
- 1,3-bis(4-hydroxyphenyl)-4-methyl-5-(4-(2-piperidinylethoxy)phenol)-1H-pyrazole inhibits the reaction [bazedoxifene inhibits the reaction [Oxygen deficiency results in increased lactate dehydrogenase activity]], in Embryo, Mammalian, Neocortex, Cells, Cultured, Extracellular Fluid (PMID 28859903)
- bazedoxifene inhibits the reaction [Oxygen deficiency results in increased lactate dehydrogenase activity], in Embryo, Mammalian, Neocortex, Cells, Cultured, Extracellular Fluid (PMID 28859903)
- bazedoxifene affects the reaction [Oxygen deficiency affects regulation of mitochondrial membrane potential], in Embryo, Mammalian, Neocortex, Cells, Cultured, Mitochondria (PMID 28859903)
- [ESR1 protein co-treated with ESR2 protein] affects the reaction [bazedoxifene affects the reaction [Oxygen deficiency affects regulation of mitochondrial membrane potential]], in Embryo, Mammalian, Neocortex, Cells, Cultured, Mitochondria (PMID 28859903)
